MNXR168203: hercynylcysteine S-oxide lyase

Reaction: ergothioneine (thione form) (MNXM1092957) + pyruvate (MNXM23) + A (MNXM35) + NH4(+) (MNXM729302) = S-(hercyn-2-yl)-L-cysteine S-oxide (MNXM1100503) + AH2 (MNXM1105763)
Not balanced or not checked.
EC numbers: 4.4.1.36 (hercynylcysteine S-oxide lyase)

The same reaction in each source database:
- Rhea 42688: S-(hercyn-2-yl)-L-cysteine S-oxide + AH2 + H(+) = ergothioneine + pyruvate + A + NH4(+)
